Automatic matches of the figure's words to Homo sapiens gene names (unchecked): PTAFR, MARK2, F2R, NR1I2, SLC52A2, PWAR1, PRKAR1A, PRKAR1B, PRKAR2A, PRKAR2B, PRKACA, PRKACB, PRKACG, MCAM

Caption: A putative model of cooperation between PAR1 and PAFR in melanoma metastasis. Constitutive PAR1 activation in melanoma cells causes PAFR expression, possibly through transcriptional activation, and PAF production, presumably through activation of PLA2. The PAF-PAFR signaling mediates PAR1-induced MUC18 expression via CREB phosphorylation. PAF can induce phosphorylation of CREB via activation of p38 MAPK and protein kinase A (PKA) (). The binding of CREB to the promoter of MUC18 is accompanied by CREB-dependent Sp1 recruitment, resulting in the activation of MUC18 expression. MUC18 induces the adhesion of melanoma cells to endothelial cells and cooperates with other possible downstream targets of the PAR1-PAFR pathway to induce endothelial wall disruption, the transendothelial migration of melanoma cells, and the accumulation of melanoma cells in the lung.
Paper: Crosstalk between Protease-activated Receptor 1 and Platelet-activating Factor Receptor Regulates Melanoma Cell Adhesion Molecule (MCAM/MUC18) Expression and Melanoma Metastasis. Vladislava O. Melnikova, et al. J Biol Chem. 2009 Oct 16;284(42):28845-28855. PMC2781430, F7
Pathway figure: A putative model of cooperation between PAR1 and PAFR in melanoma metastasis
